sulfur oxidation I (aerobic)

Organisms with evidence: Homo sapiens, Acidithiobacillus ferrooxidans
Source: MetaCyc
The source copy stores no step order; order and directions below are inferred from shared metabolites.

Steps:
1. S-sulfinatoglutathione + H2O => glutathione + sulfite + H+ (RXN-16574; spontaneous)
   enzyme: Persulfide dioxygenase ETHE1, mitochondrial [Homo sapiens], encoded by ETHE1 (O95571); located in mitochondrial lumen, mitochondrion, cytoplasm, nuclear lumen, nucleus
   follows step 3
2. S0 + glutathione => S-sulfanylglutathione (EC 1.13.11.18; SULFUR-DIOXYGENASE-RXN; spontaneous)
3. S-sulfanylglutathione + oxygen => S-sulfinatoglutathione + H+ (EC 1.13.11.18; FESGSHTHIO-RXN)
   enzyme: S-sulfanylglutathione dioxygenase, gene not recorded (protein glutathione-dependent sulfur dioxygenase subunit)
   enzyme: S-sulfanylglutathione dioxygenase [Acidithiobacillus ferrooxidans], encoded by sdo (B7J413)

Genes (2): ETHE1, sdo

Identifier: SULFUROX-PWY
Pathway class: Chemoautotrophic Energy Metabolism; Sulfur Oxidation
Part of: superpathway of sulfide oxidation (Acidithiobacillus ferrooxidans)
Expected taxonomic range: Bacteria
